Drug: Eltrombopag choline
KEGG drug D12815
Also called: Alvaiz (TN)

Properties:
  Formula: C25H21N4O4. C5H14NO
  Exact mass: 545.2638
  Mol weight: 545.63

Efficacy:
  Antithrombocytopenia, Thrombopoietin receptor agonist

Diseases:
  Immune thrombocytopenia
  Aplastic anemia

Targets:
  MPL (TPOR, CD110)

Pathways of the targets:
  Cytokine-cytokine receptor interaction (hsa04060)
  JAK-STAT signaling pathway (hsa04630)

Classification:
  Anatomical Therapeutic Chemical (ATC) classification > B BLOOD AND BLOOD FORMING ORGANS > B02 ANTIHEMORRHAGICS > B02B VITAMIN K AND OTHER HEMOSTATICS > B02BX Other systemic hemostatics > B02BX05 Eltrombopag
  Target-based classification of drugs > Signaling molecules and receptors > Cytokine receptors > CSF and other factor receptors > MPL (TPOR, CD110)

Comment:
  ATC code: B02BX05
  Chemical structure group: DG03297
  Product (DG03297): D03978<JP/US> D12815<US>

Cross-references:
  CAS: 2336813-25-1
  PubChem: 497621228
